DC transport in Acinetobacter baumannii AYE
Subsystem of iCN718, a genome-scale metabolic model of Acinetobacter baumannii AYE. It holds 1 reaction.

- Deoxycytidine [extracellular space] + H+ [extracellular space] -> Deoxycytidine [cytosol] + H+ [cytosol]. Deoxycytidine transport in via proton symport, no gene assigned.